Organism: Homo sapiens
Source: CollecTRI2
Regulator class: DNA-binding transcription factor
Content: signed links from curated resources and from text mining of abstracts (ExTRI2); counts in brackets are statements of an increase or a decrease

Activated targets (1):
- TSLP (thymic stromal lymphopoietin): ExTRI2; PMID 27149122

Repressed targets (1):
- ID2 (inhibitor of DNA binding 2): ExTRI2, NTNU Curated (2 up, 1 down); PMID 7589553

Targets with no sign in the literature, given a positive sign by the database's default rules (4):
- GNRH1 (gonadotropin releasing hormone 1): ExTRI2; PMID 15470499
- NDN (necdin, MAGE family member): ExTRI2, NTNU Curated; PMID 15470499
- SLC13A4 (solute carrier family 13 member 4): ExTRI2; PMID 23485456
- TRPC2 (transient receptor potential cation channel subfamily C member 2 (pseudogene)): ExTRI2; PMID 21854574

Regulator: NHLH1 (nescient helix-loop-helix 1)
